Pathway: Amino-acid degradation
Organism: Escherichia coli O8 (strain IAI1)

Class: Amino-acid degradation

Member: Glutarate 2-hydroxylase, gene glaH (ECIAI1_2755), UniProt B7M9A2, EC 1.14.11.64
  glutarate + 2-oxoglutarate + O2 => (S)-2-hydroxyglutarate + succinate + CO2 [RHEA:13821]
  Cofactors: Fe(2+)
  Function: Acts as an alpha-ketoglutarate-dependent dioxygenase catalyzing hydroxylation of glutarate (GA) to L-2-hydroxyglutarate (L2HG). Functions in a L-lysine degradation pathway that proceeds via cadaverine, glutarate and L-2-hydroxyglutarate.
  Evidence for the pathway: by sequence model
Member: Gamma-aminobutyraldehyde dehydrogenase, gene patD (ECIAI1_1440), UniProt B7LZ33, EC 1.2.1.19, 1.2.1.-
  4-aminobutanal + NAD(+) + H2O => 4-aminobutanoate + NADH + 2 H(+) [RHEA:19105]
  5-aminopentanal + NAD(+) + H2O => 5-aminopentanoate + NADH + 2 H(+) [RHEA:61632]
  Function: Catalyzes the oxidation 4-aminobutanal (gamma-aminobutyraldehyde) to 4-aminobutanoate (gamma-aminobutyrate or GABA). This is the second step in one of two pathways for putrescine degradation, where putrescine is converted into 4-aminobutanoate via 4-aminobutanal. Also functions as a 5-aminopentanal dehydrogenase in a a L-lysine degradation pathway to succinate that proceeds via cadaverine, glutarate and L-2-hydroxyglutarate.
  Evidence for the pathway: by sequence model
